Prazosin
Mytilus galloprovincialis, Comparative Toxicogenomics Database, MeSH D011224

Interactions in context:
- Prazosin inhibits the reaction [Cadmium results in increased activity of PKM protein] (PMID 15073199)
